Receptor: PPARA
Organism: Homo sapiens
Protein name: Peroxisome proliferator-activated receptor alpha

Ligands in cell-cell communication lists:
Dehydroepiandrosterone: listed by MEBOCOST, MetaLinksDB; metabolite nuclear receptor; metabolite activation
Dehydroepiandrosterone sulfate: listed by MEBOCOST, MetaLinksDB; metabolite nuclear receptor; metabolite activation
7-a,27-Dihydroxycholesterol: listed by MEBOCOST; metabolite nuclear receptor
8-HETE: listed by MetaLinksDB; metabolite activation
DHEA (made or released through UBASH3B): listed by CellChatDB v2; DHEA signalling; non-protein signaling; PMID 18079279
DHEAS (made or released through SULT1A1): listed by CellChatDB v2; DHEAS signalling; non-protein signaling
DHEAS (made or released through SULT1E1): listed by CellChatDB v2; DHEAS signalling; non-protein signaling
DHEAS (made or released through SULT2A1): listed by CellChatDB v2; DHEAS signalling; non-protein signaling
DHEAsulfate (made or released through SULT1A1): listed by CellPhoneDB v5; Signaling by Dehydroepiandrosterone; ligand-receptor
DHEAsulfate (made or released through SULT1E1): listed by CellPhoneDB v5; Signaling by Dehydroepiandrosterone; ligand-receptor
DHEAsulfate (made or released through SULT2A1): listed by CellPhoneDB v5; Signaling by Dehydroepiandrosterone; ligand-receptor
Dehydroepiandrosterone (made or released through UBASH3B): listed by CellPhoneDB v5; Signaling by Dehydroepiandrosterone; ligand-receptor; PMID 18079279
Leukotriene B4: listed by MEBOCOST; metabolite nuclear receptor; PMID 20615454
Oleoylethanolamide: listed by MetaLinksDB; metabolite activation
Phytanic acid: listed by MEBOCOST; metabolite nuclear receptor; PMID 11923221
SULT1A1 (Sulfotransferase 1A1): listed by OmniPath ligrecextra
SULT1E1 (Sulfotransferase 1E1): listed by OmniPath ligrecextra
SULT2A1 (Sulfotransferase 2A1): listed by OmniPath ligrecextra
UBASH3B (Ubiquitin-associated and SH3 domain-containing protein B): listed by OmniPath ligrecextra; PMID 18079279